Kinetic measurements of one enzymatic reaction
Salmonella typhi: glucose-1-phosphate cytidylyltransferase (EC 2.7.7.33), rfbF (Q8Z5I4). Source: Kinetic and structural analysis of alpha-D-Glucose-1-phosphate cytidylyltransferase from Salmonella typhi (PMID 15634670).
  - forward direction; rate law Sequential Bi Bi; pH 7.4, 26 °C; concentration(unknown compound) 0.001 mg/ml, Km(D-Glucose 1-phosphate) 5.2e-05 ± 2e-06 M, Kd(D-Glucose 1-phosphate) 1.2e-05 ± 3e-06 M, Km(CTP) 0.000148 ± 7e-06 M, Kd(CTP) 3.5e-05 ± 8e-06 M, Vmax 1.84e-06 ± 3.333e-09 M s^-1, concentration(D-Glucose 1-phosphate) 2.5e-05 to 0.001 M, concentration(CTP) 5e-05 to 0.001 M
  - reverse direction; rate law Michaelis-Menten; pH 8, 26 °C; Vmax 1.333e-07 ± 3.333e-09 M s^-1, concentration(unknown compound) 0.001 mg/ml, Km(CDPglucose) 1.1e-05 ± 2e-06 M, concentration(CDPglucose) 2e-05 to 0.01 M
  - reverse direction; rate law Michaelis-Menten; pH 8, 26 °C; Vmax 1.383e-07 ± 5e-09 M s^-1, concentration(unknown compound) 0.001 mg/ml, concentration(Diphosphate) 2e-05 to 0.01 M, Km(Diphosphate) 6.7e-05 ± 8e-06 M

Reaction: CTP + D-Glucose 1-phosphate <-> Diphosphate + CDPglucose (SABIO-RK)